Regulon: envY regulon
Species: Escherichia coli K-12 MG1655
Database: CoryneRegNet 7
Regulator gene: b0566, DNA-binding transcriptional activator EnvY

Activated targets (2):
- ompC (b2215), outer membrane porin C: experimental (RegulonDB)
- ompF (b0929), outer membrane porin F: experimental (RegulonDB)
